Pathway: CTP biosynthesis via de novo pathway
Organism: Edwardsiella ictaluri (strain 93-146)

Class: Pyrimidine metabolism

Sub-pathway: CTP from UDP
Step 2 of 2: CTP synthase, gene pyrG (NT01EI_3023), UniProt C5B8X3, EC 6.3.4.2
  UTP + L-glutamine + ATP + H2O = CTP + L-glutamate + ADP + phosphate + 2 H(+) [RHEA:26426]
  L-glutamine + H2O = L-glutamate + NH4(+) [RHEA:15889]
  UTP + NH4(+) + ATP = CTP + ADP + phosphate + 2 H(+) [RHEA:16597]
  Regulation: Allosterically activated by GTP, when glutamine is the substrate; GTP has no effect on the reaction when ammonia is the substrate. The allosteric effector GTP functions by stabilizing the protein conformation that binds the tetrahedral intermediate(s) formed during glutamine hydrolysis. Inhibited by the product CTP, via allosteric rather than competitive inhibition.
  Function: Catalyzes the ATP-dependent amination of UTP to CTP with either L-glutamine or ammonia as the source of nitrogen. Regulates intracellular CTP levels through interactions with the four ribonucleotide triphosphates.
  Evidence for the pathway: by sequence model
